Relations of Homo sapiens RAB27B in Comparative Toxicogenomics Database, through Pathway Commons
Gene-to-gene relations here were derived automatically, often by joining two papers through a shared chemical. They need not mean that one gene acts on the other.

RAB27B changes the state of MAPK1 [PMID 34291859]; MAPK3 [PMID 34291859]; PIK3R1 [PMID 34291859].
RAB27B controls expression of CDH1 [PMID 34291859]; VIM [PMID 34291859].
RAB27B has its expression controlled by NOG [PMID 27188386]; TGFB1 [PMID 30165855]; VIM [PMID 34291859].
RAB27B has its state changed by AQP7 [PMID 11972053, 32406909]; AQP9 [PMID 11972053, 19341753, 32406909]; AS3MT [PMID 28537708, 32406909]; CTSL [PMID 23968587, 32406909]; GSTO1 [PMID 16930657, 32406909]; PNP [PMID 12928150, 19248796, 32406909]; SLCO1B1 [PMID 16479312, 32406909].
RAB27B is affected by (-)-epigallocatechin 3-gallate [PMID 22079256]; 14-Deoxy-11,12-didehydroandrographolide [PMID 22101062]; 17beta-estradiol [PMID 30165855, 31614463]; 2,2',5,5'-tetrachlorobiphenyl [PMID 36804509]; 2-palmitoylglycerol [PMID 37199045]; 8-Br-cAMP [PMID 20147733]; Arsenic Trioxide [PMID 15761015, 26705709]; N(alpha)-methyl-L-tryptophan [PMID 31054353]; S-(1,2-dichlorovinyl)-L-cysteine [PMID 33725128, 35811015]; Securinine [PMID 32662633]; Zinc deficiency [PMID 22171008]; afimoxifene [PMID 21233418]; aflatoxin B1 [PMID 27153756]; arsenite(3-) [PMID 32406909]; benzo[a]pyrene [PMID 15034205, 20106945, 21569818, 27901495]; bis(2-ethylhexyl) phthalate [PMID 31163220]; bisphenol A [PMID 29275510, 31629898, 33376534, 34947998]; butanal [PMID 26079696]; chloropicrin [PMID 28476498]; disodium selenite [PMID 18175754]; dorsomorphin [PMID 27188386]; doxorubicin [PMID 29803840]; estrogen [PMID 21233418]; fluvastatin [PMID 16996129]; fonofos [PMID 22847954].
RAB27B is affected by formaldehyde [PMID 23649840]; lead(0) [PMID 28903495]; methyl methanesulfonate [PMID 23649840]; methylmercury chloride [PMID 28001369]; nickel sulfate [PMID 22714537]; parathion [PMID 22847954]; perfluorooctane-1-sulfonic acid [PMID 27153767]; phenol red [PMID 31629898]; polychlorobiphenyl [PMID 21334430]; potassium chromate [PMID 22079256]; progesterone [PMID 21795739]; rotenone [PMID 28374803, 29955902]; silicon dioxide [PMID 25351596, 25895662]; sodium arsenite [PMID 22714537]; terbufos [PMID 22847954]; testosterone [PMID 33359661]; trichostatin A [PMID 24935251]; troglitazone [PMID 28934090]; valproic acid [PMID 23179753, 24383497, 24935251, 26272509, 27188386, 29154799]; zoledronic acid [PMID 16996129].
RAB27B is in a complex with G3BP1; VIM.